Phospholipid metabolism in Pseudomonas putida (strain W619)

Class: Lipid metabolism

Member: Glycerol-3-phosphate acyltransferase, gene plsY (PputW619_4811), UniProt B1JDY4, EC 2.3.1.275
  an acyl phosphate + sn-glycerol 3-phosphate = a 1-acyl-sn-glycero-3-phosphate + phosphate [RHEA:34075]
  Location: Cell inner membrane; Multi-pass membrane protein
  Function: Catalyzes the transfer of an acyl group from acyl-phosphate (acyl-PO(4)) to glycerol-3-phosphate (G3P) to form lysophosphatidic acid (LPA). This enzyme utilizes acyl-phosphate as fatty acyl donor, but not acyl-CoA or acyl-ACP.
  Evidence for the pathway: by sequence model
